Organism: Homo sapiens

Regulation collected from pathway and interaction resources:
MTOR (Serine/threonine-protein kinase mTOR) activates [this gene product] [ACSN, ARN, HPRD, KEGG-MEDICUS, PhosphoPoint, PhosphoSite, SIGNOR, SPIKE, Wang, iPTMnet, phosphoELM; PMID 12087098, 12150925, 12408816, 15755954, 16286006, 17680028, 19568798, 19864431, 20932932, 21157483, 9465032, 11914378, 11733037, 14560963, 17510057, 23486913, 15060135]
RPTOR (Regulatory-associated protein of mTOR) acts on [this gene product] [ACSN; PMID 12087098, 12150925, 12408816, 15755954, 16286006, 17680028, 19568798, 19864431, 20932932, 21157483, 9465032]
PDPK1 (3-phosphoinositide-dependent protein kinase 1) activates [this gene product] [ACSN, HPRD, PhosphoPoint, PhosphoSite, RLIMS-P, SIGNOR, Wang, iPTMnet; PMID 11500365, 16286006, 17680028, 18802401, 20932932, 11733037, 14560963, 12713446, 15209375, 9445476]
PRKCB (Protein kinase C beta type) acts on [this gene product] [Kinexus, NetworKIN, PhosphoPoint, PhosphoSite, SIGNOR, iPTMnet, phosphoELM; PMID 12529391, 17570479]
PRKCE (Protein kinase C epsilon type) acts on [this gene product] [HPRD, Kinexus, PhosphoPoint, PhosphoSite, SIGNOR, iPTMnet, phosphoELM; PMID 16810323, 12529391]
AKT1S1+DEPTOR+MLST8+MTOR+RPTOR complex activates [this gene product] [SIGNOR; PMID 17510057]
ATM (Serine-protein kinase ATM) acts on [this gene product] [SPIKE; PMID 17525332]
PRKCA (Protein kinase C alpha type) acts on [this gene product] [Kinexus, PhosphoNetworks, PhosphoSite, SIGNOR, iPTMnet, phosphoELM; PMID 12529391]
PRKCD (Protein kinase C delta type) acts on [this gene product] [Kinexus, PhosphoSite, SIGNOR, iPTMnet, phosphoELM; PMID 12529391]
PRKCG (Protein kinase C gamma type) acts on [this gene product] [Kinexus, PhosphoSite, SIGNOR, iPTMnet, phosphoELM; PMID 12529391]
PRKCI (Protein kinase C iota type) acts on [this gene product] [PhosphoNetworks, PhosphoPoint, PhosphoSite, iPTMnet, phosphoELM; PMID 12529391]
PRKCZ (Protein kinase C zeta type) acts on [this gene product] [Kinexus, PhosphoSite, iPTMnet, phosphoELM; PMID 12529391]
SRC (Proto-oncogene tyrosine-protein kinase Src) acts on [this gene product] [Kinexus, PhosphoSite, SIGNOR, iPTMnet; PMID 16640565]
Signalling regulators without a cited paper, each activates [this gene product]: AKT1, AKT2, AKT3 [KEGG-MEDICUS, Reactome, Wang]
Signalling regulators without a cited paper, each acts on [this gene product]: PDK1 [HPRD, PhosphoSite, phosphoELM]
Signalling regulators without a cited paper, each inhibits [this gene product]: PPP2CA, PPP2CB, PPP2R1A, PPP2R1B [Wang]
hsa-miR-155-5p targets the mRNA of [this gene product] [ncRDeathDB; PMID 24262949]
Phosphorylation at Tyr45 by SRC [KEA, PhosphoSite, SIGNOR; PMID 16640565]
Phosphorylation at Thr228 by PDPK1 [HPRD, KEA, RLIMS-P, SIGNOR; PMID 11733037, 12713446, 15209375, 9445476]; MTOR [HPRD, KEA, PhosphoSite, SIGNOR; PMID 11733037]; PDK1 [HPRD, PhosphoSite]
Phosphorylation at Ser370 by MTOR [HPRD, KEA, SIGNOR; PMID 11733037]; PDPK1 [HPRD, KEA, SIGNOR; PMID 11733037]; PDK1 [HPRD]
Phosphorylation at Thr388 by MTOR [HPRD, KEA, SIGNOR, phosphoELM; PMID 11733037, 14560963]; PDPK1 [HPRD, KEA, SIGNOR; PMID 11733037, 14560963]; PDK1 [HPRD, phosphoELM]
Phosphorylation at Ser473 by PRKCG [KEA, PhosphoSite, SIGNOR, phosphoELM; PMID 12529391]; PRKCB [KEA, PhosphoSite, SIGNOR, phosphoELM; PMID 12529391]; PRKCA [KEA, PhosphoNetworks, PhosphoSite, SIGNOR, phosphoELM; PMID 12529391]; PRKCI [KEA, PhosphoNetworks, PhosphoSite, phosphoELM; PMID 12529391]; PRKCE [KEA, PhosphoSite, SIGNOR, phosphoELM; PMID 12529391]; PRKCZ [KEA, PhosphoSite, phosphoELM; PMID 12529391]; PRKCD [KEA, PhosphoSite, SIGNOR, phosphoELM; PMID 12529391]

Intercellular roles and location: intracellular, receptor
NetPath pathways: Ghrelin; Interleukin-3 (IL-3); Receptor activator of nuclear factor kappa-B ligand (RANKL); Thymic stromal lymphopoietin (TSLP); Transforming growth factor beta (TGF-beta) receptor; Tumor necrosis factor (TNF) alpha; Wnt

Target: RPS6KB2
Identifier: Q9UBS0
Protein name: Ribosomal protein S6 kinase beta-2